# Glycerol-3-phosphate dehydrogenase [NAD+], cytoplasmic (gene GPD1, UniProt Q5EA88, BMDBP00931) (part 22 of 47)

Organism: Bos taurus

## Pathways
De Novo Triacylglycerol Biosynthesis TG(15:0/20:1(11Z)/22:5(7Z,10Z,13Z,16Z,19Z)) (SMP0073747); De Novo Triacylglycerol Biosynthesis TG(15:0/20:1(11Z)/22:6(4Z,7Z,10Z,13Z,16Z,19Z)) (SMP0073748); De Novo Triacylglycerol Biosynthesis TG(15:0/20:1(11Z)/24:0) (SMP0073749); De Novo Triacylglycerol Biosynthesis TG(15:0/20:1(11Z)/24:1(15Z)) (SMP0073750); De Novo Triacylglycerol Biosynthesis TG(15:0/20:2(11Z,14Z)/20:2(11Z,14Z)) (SMP0073751); De Novo Triacylglycerol Biosynthesis TG(15:0/20:2(11Z,14Z)/20:3(5Z,8Z,11Z)) (SMP0073752); De Novo Triacylglycerol Biosynthesis TG(15:0/20:2(11Z,14Z)/20:3(8Z,11Z,14Z)) (SMP0073753); De Novo Triacylglycerol Biosynthesis TG(15:0/20:2(11Z,14Z)/20:4(5Z,8Z,11Z,14Z)) (SMP0073754); De Novo Triacylglycerol Biosynthesis TG(15:0/20:2(11Z,14Z)/20:4(8Z,11Z,14Z,17Z)) (SMP0073755); De Novo Triacylglycerol Biosynthesis TG(15:0/20:2(11Z,14Z)/20:5(5Z,8Z,11Z,14Z,17Z)) (SMP0073756); De Novo Triacylglycerol Biosynthesis TG(15:0/20:2(11Z,14Z)/22:0) (SMP0073757); De Novo Triacylglycerol Biosynthesis TG(15:0/20:2(11Z,14Z)/22:1(13Z)) (SMP0073758); De Novo Triacylglycerol Biosynthesis TG(15:0/20:2(11Z,14Z)/22:2(13Z,16Z)) (SMP0073759); De Novo Triacylglycerol Biosynthesis TG(15:0/20:2(11Z,14Z)/22:4(7Z,10Z,13Z,16Z)) (SMP0073760); De Novo Triacylglycerol Biosynthesis TG(15:0/20:2(11Z,14Z)/22:5(4Z,7Z,10Z,13Z,16Z)) (SMP0073761); De Novo Triacylglycerol Biosynthesis TG(15:0/20:2(11Z,14Z)/22:5(7Z,10Z,13Z,16Z,19Z)) (SMP0073762); De Novo Triacylglycerol Biosynthesis TG(15:0/20:2(11Z,14Z)/22:6(4Z,7Z,10Z,13Z,16Z,19Z)) (SMP0073763); De Novo Triacylglycerol Biosynthesis TG(15:0/20:2(11Z,14Z)/24:0) (SMP0073764); De Novo Triacylglycerol Biosynthesis TG(15:0/20:2(11Z,14Z)/24:1(15Z)) (SMP0073765); De Novo Triacylglycerol Biosynthesis TG(15:0/20:3(5Z,8Z,11Z)/20:3(5Z,8Z,11Z)) (SMP0073766); De Novo Triacylglycerol Biosynthesis TG(15:0/20:3(5Z,8Z,11Z)/20:3(8Z,11Z,14Z)) (SMP0073767); De Novo Triacylglycerol Biosynthesis TG(15:0/20:3(5Z,8Z,11Z)/20:4(5Z,8Z,11Z,14Z)) (SMP0073768); De Novo Triacylglycerol Biosynthesis TG(15:0/20:3(5Z,8Z,11Z)/20:4(8Z,11Z,14Z,17Z)) (SMP0073769); De Novo Triacylglycerol Biosynthesis TG(15:0/20:3(5Z,8Z,11Z)/20:5(5Z,8Z,11Z,14Z,17Z)) (SMP0073770); De Novo Triacylglycerol Biosynthesis TG(15:0/20:3(5Z,8Z,11Z)/22:0) (SMP0073771); De Novo Triacylglycerol Biosynthesis TG(15:0/20:3(5Z,8Z,11Z)/22:1(13Z)) (SMP0073772); De Novo Triacylglycerol Biosynthesis TG(15:0/20:3(5Z,8Z,11Z)/22:2(13Z,16Z)) (SMP0073773); De Novo Triacylglycerol Biosynthesis TG(15:0/20:3(5Z,8Z,11Z)/22:4(7Z,10Z,13Z,16Z)) (SMP0073774); De Novo Triacylglycerol Biosynthesis TG(15:0/20:3(5Z,8Z,11Z)/22:5(4Z,7Z,10Z,13Z,16Z)) (SMP0073775); De Novo Triacylglycerol Biosynthesis TG(15:0/20:3(5Z,8Z,11Z)/22:5(7Z,10Z,13Z,16Z,19Z)) (SMP0073776); De Novo Triacylglycerol Biosynthesis TG(15:0/20:3(5Z,8Z,11Z)/22:6(4Z,7Z,10Z,13Z,16Z,19Z)) (SMP0073777); De Novo Triacylglycerol Biosynthesis TG(15:0/20:3(5Z,8Z,11Z)/24:0) (SMP0073778); De Novo Triacylglycerol Biosynthesis TG(15:0/20:3(5Z,8Z,11Z)/24:1(15Z)) (SMP0073779); De Novo Triacylglycerol Biosynthesis TG(15:0/20:3(8Z,11Z,14Z)/20:3(8Z,11Z,14Z)) (SMP0073780); De Novo Triacylglycerol Biosynthesis TG(15:0/20:3(8Z,11Z,14Z)/20:4(5Z,8Z,11Z,14Z)) (SMP0073781); De Novo Triacylglycerol Biosynthesis TG(15:0/20:3(8Z,11Z,14Z)/20:4(8Z,11Z,14Z,17Z)) (SMP0073782); De Novo Triacylglycerol Biosynthesis TG(15:0/20:3(8Z,11Z,14Z)/20:5(5Z,8Z,11Z,14Z,17Z)) (SMP0073783); De Novo Triacylglycerol Biosynthesis TG(15:0/20:3(8Z,11Z,14Z)/22:0) (SMP0073784); De Novo Triacylglycerol Biosynthesis TG(15:0/20:3(8Z,11Z,14Z)/22:1(13Z)) (SMP0073785); De Novo Triacylglycerol Biosynthesis TG(15:0/20:3(8Z,11Z,14Z)/22:2(13Z,16Z)) (SMP0073786); De Novo Triacylglycerol Biosynthesis TG(15:0/20:3(8Z,11Z,14Z)/22:4(7Z,10Z,13Z,16Z)) (SMP0073787); De Novo Triacylglycerol Biosynthesis TG(15:0/20:3(8Z,11Z,14Z)/22:5(4Z,7Z,10Z,13Z,16Z)) (SMP0073788); De Novo Triacylglycerol Biosynthesis TG(15:0/20:3(8Z,11Z,14Z)/22:5(7Z,10Z,13Z,16Z,19Z)) (SMP0073789); De Novo Triacylglycerol Biosynthesis TG(15:0/20:3(8Z,11Z,14Z)/22:6(4Z,7Z,10Z,13Z,16Z,19Z)) (SMP0073790); De Novo Triacylglycerol Biosynthesis TG(15:0/20:3(8Z,11Z,14Z)/24:0) (SMP0073791); De Novo Triacylglycerol Biosynthesis TG(15:0/20:3(8Z,11Z,14Z)/24:1(15Z)) (SMP0073792); De Novo Triacylglycerol Biosynthesis TG(15:0/20:4(5Z,8Z,11Z,14Z)/20:4(5Z,8Z,11Z,14Z)) (SMP0073793); De Novo Triacylglycerol Biosynthesis TG(15:0/20:4(5Z,8Z,11Z,14Z)/20:4(8Z,11Z,14Z,17Z)) (SMP0073794); De Novo Triacylglycerol Biosynthesis TG(15:0/20:4(5Z,8Z,11Z,14Z)/20:5(5Z,8Z,11Z,14Z,17Z)) (SMP0073795); De Novo Triacylglycerol Biosynthesis TG(15:0/20:4(5Z,8Z,11Z,14Z)/22:0) (SMP0073796); De Novo Triacylglycerol Biosynthesis TG(15:0/20:4(5Z,8Z,11Z,14Z)/22:1(13Z)) (SMP0073797); De Novo Triacylglycerol Biosynthesis TG(15:0/20:4(5Z,8Z,11Z,14Z)/22:2(13Z,16Z)) (SMP0073798); De Novo Triacylglycerol Biosynthesis TG(15:0/20:4(5Z,8Z,11Z,14Z)/22:4(7Z,10Z,13Z,16Z)) (SMP0073799); De Novo Triacylglycerol Biosynthesis TG(15:0/20:4(5Z,8Z,11Z,14Z)/22:5(4Z,7Z,10Z,13Z,16Z)) (SMP0073800); De Novo Triacylglycerol Biosynthesis TG(15:0/20:4(5Z,8Z,11Z,14Z)/22:5(7Z,10Z,13Z,16Z,19Z)) (SMP0073801); De Novo Triacylglycerol Biosynthesis TG(15:0/20:4(5Z,8Z,11Z,14Z)/22:6(4Z,7Z,10Z,13Z,16Z,19Z)) (SMP0073802); De Novo Triacylglycerol Biosynthesis TG(15:0/20:4(5Z,8Z,11Z,14Z)/24:0) (SMP0073803); De Novo Triacylglycerol Biosynthesis TG(15:0/20:4(5Z,8Z,11Z,14Z)/24:1(15Z)) (SMP0073804); De Novo Triacylglycerol Biosynthesis TG(15:0/20:4(8Z,11Z,14Z,17Z)/20:4(8Z,11Z,14Z,17Z)) (SMP0073805); De Novo Triacylglycerol Biosynthesis TG(15:0/20:4(8Z,11Z,14Z,17Z)/20:5(5Z,8Z,11Z,14Z,17Z)) (SMP0073806); De Novo Triacylglycerol Biosynthesis TG(15:0/20:4(8Z,11Z,14Z,17Z)/22:0) (SMP0073807); De Novo Triacylglycerol Biosynthesis TG(15:0/20:4(8Z,11Z,14Z,17Z)/22:1(13Z)) (SMP0073808); De Novo Triacylglycerol Biosynthesis TG(15:0/20:4(8Z,11Z,14Z,17Z)/22:2(13Z,16Z)) (SMP0073809); De Novo Triacylglycerol Biosynthesis TG(15:0/20:4(8Z,11Z,14Z,17Z)/22:4(7Z,10Z,13Z,16Z)) (SMP0073810); De Novo Triacylglycerol Biosynthesis TG(15:0/20:4(8Z,11Z,14Z,17Z)/22:5(4Z,7Z,10Z,13Z,16Z)) (SMP0073811); De Novo Triacylglycerol Biosynthesis TG(15:0/20:4(8Z,11Z,14Z,17Z)/22:5(7Z,10Z,13Z,16Z,19Z)) (SMP0073812); De Novo Triacylglycerol Biosynthesis TG(15:0/20:4(8Z,11Z,14Z,17Z)/22:6(4Z,7Z,10Z,13Z,16Z,19Z)) (SMP0073813); De Novo Triacylglycerol Biosynthesis TG(15:0/20:4(8Z,11Z,14Z,17Z)/24:0) (SMP0073814); De Novo Triacylglycerol Biosynthesis TG(15:0/20:4(8Z,11Z,14Z,17Z)/24:1(15Z)) (SMP0073815); De Novo Triacylglycerol Biosynthesis TG(15:0/20:5(5Z,8Z,11Z,14Z,17Z)/20:5(5Z,8Z,11Z,14Z,17Z)) (SMP0073816); De Novo Triacylglycerol Biosynthesis TG(15:0/20:5(5Z,8Z,11Z,14Z,17Z)/22:0) (SMP0073817); De Novo Triacylglycerol Biosynthesis TG(15:0/20:5(5Z,8Z,11Z,14Z,17Z)/22:1(13Z)) (SMP0073818); De Novo Triacylglycerol Biosynthesis TG(15:0/20:5(5Z,8Z,11Z,14Z,17Z)/22:2(13Z,16Z)) (SMP0073819); De Novo Triacylglycerol Biosynthesis TG(15:0/20:5(5Z,8Z,11Z,14Z,17Z)/22:4(7Z,10Z,13Z,16Z)) (SMP0073820); De Novo Triacylglycerol Biosynthesis TG(15:0/20:5(5Z,8Z,11Z,14Z,17Z)/22:5(4Z,7Z,10Z,13Z,16Z)) (SMP0073821); De Novo Triacylglycerol Biosynthesis TG(15:0/20:5(5Z,8Z,11Z,14Z,17Z)/22:5(7Z,10Z,13Z,16Z,19Z)) (SMP0073822); De Novo Triacylglycerol Biosynthesis TG(15:0/20:5(5Z,8Z,11Z,14Z,17Z)/22:6(4Z,7Z,10Z,13Z,16Z,19Z)) (SMP0073823); De Novo Triacylglycerol Biosynthesis TG(15:0/20:5(5Z,8Z,11Z,14Z,17Z)/24:0) (SMP0073824); De Novo Triacylglycerol Biosynthesis TG(15:0/20:5(5Z,8Z,11Z,14Z,17Z)/24:1(15Z)) (SMP0073825); De Novo Triacylglycerol Biosynthesis TG(15:0/22:0/22:0) (SMP0073826); De Novo Triacylglycerol Biosynthesis TG(15:0/22:0/22:1(13Z)) (SMP0073827); De Novo Triacylglycerol Biosynthesis TG(15:0/22:0/22:2(13Z,16Z)) (SMP0073828); De Novo Triacylglycerol Biosynthesis TG(15:0/22:0/22:4(7Z,10Z,13Z,16Z)) (SMP0073829); De Novo Triacylglycerol Biosynthesis TG(15:0/22:0/22:5(4Z,7Z,10Z,13Z,16Z)) (SMP0073830); De Novo Triacylglycerol Biosynthesis TG(15:0/22:0/22:5(7Z,10Z,13Z,16Z,19Z)) (SMP0073831); De Novo Triacylglycerol Biosynthesis TG(15:0/22:0/22:6(4Z,7Z,10Z,13Z,16Z,19Z)) (SMP0073832); De Novo Triacylglycerol Biosynthesis TG(15:0/22:0/24:0) (SMP0073833); De Novo Triacylglycerol Biosynthesis TG(15:0/22:0/24:1(15Z)) (SMP0073834); De Novo Triacylglycerol Biosynthesis TG(15:0/22:1(13Z)/22:1(13Z)) (SMP0073835); De Novo Triacylglycerol Biosynthesis TG(15:0/22:1(13Z)/22:2(13Z,16Z)) (SMP0073836); De Novo Triacylglycerol Biosynthesis TG(15:0/22:1(13Z)/22:4(7Z,10Z,13Z,16Z)) (SMP0073837); De Novo Triacylglycerol Biosynthesis TG(15:0/22:1(13Z)/22:5(4Z,7Z,10Z,13Z,16Z)) (SMP0073838); De Novo Triacylglycerol Biosynthesis TG(15:0/22:1(13Z)/22:5(7Z,10Z,13Z,16Z,19Z)) (SMP0073839); De Novo Triacylglycerol Biosynthesis TG(15:0/22:1(13Z)/22:6(4Z,7Z,10Z,13Z,16Z,19Z)) (SMP0073840); De Novo Triacylglycerol Biosynthesis TG(15:0/22:1(13Z)/24:0) (SMP0073841); De Novo Triacylglycerol Biosynthesis TG(15:0/22:1(13Z)/24:1(15Z)) (SMP0073842); De Novo Triacylglycerol Biosynthesis TG(15:0/22:2(13Z,16Z)/22:2(13Z,16Z)) (SMP0073843); De Novo Triacylglycerol Biosynthesis TG(15:0/22:2(13Z,16Z)/22:4(7Z,10Z,13Z,16Z)) (SMP0073844); De Novo Triacylglycerol Biosynthesis TG(15:0/22:2(13Z,16Z)/22:5(4Z,7Z,10Z,13Z,16Z)) (SMP0073845); De Novo Triacylglycerol Biosynthesis TG(15:0/22:2(13Z,16Z)/22:5(7Z,10Z,13Z,16Z,19Z)) (SMP0073846); De Novo Triacylglycerol Biosynthesis TG(15:0/22:2(13Z,16Z)/22:6(4Z,7Z,10Z,13Z,16Z,19Z)) (SMP0073847); De Novo Triacylglycerol Biosynthesis TG(15:0/22:2(13Z,16Z)/24:0) (SMP0073848); De Novo Triacylglycerol Biosynthesis TG(15:0/22:2(13Z,16Z)/24:1(15Z)) (SMP0073849); De Novo Triacylglycerol Biosynthesis TG(15:0/22:4(7Z,10Z,13Z,16Z)/22:4(7Z,10Z,13Z,16Z)) (SMP0073850); De Novo Triacylglycerol Biosynthesis TG(15:0/22:4(7Z,10Z,13Z,16Z)/22:5(4Z,7Z,10Z,13Z,16Z)) (SMP0073851); De Novo Triacylglycerol Biosynthesis TG(15:0/22:4(7Z,10Z,13Z,16Z)/22:5(7Z,10Z,13Z,16Z,19Z)) (SMP0073852); De Novo Triacylglycerol Biosynthesis TG(15:0/22:4(7Z,10Z,13Z,16Z)/22:6(4Z,7Z,10Z,13Z,16Z,19Z)) (SMP0073853); De Novo Triacylglycerol Biosynthesis TG(15:0/22:4(7Z,10Z,13Z,16Z)/24:0) (SMP0073854); De Novo Triacylglycerol Biosynthesis TG(15:0/22:4(7Z,10Z,13Z,16Z)/24:1(15Z)) (SMP0073855); De Novo Triacylglycerol Biosynthesis TG(15:0/22:5(4Z,7Z,10Z,13Z,16Z)/22:5(4Z,7Z,10Z,13Z,16Z)) (SMP0073856); De Novo Triacylglycerol Biosynthesis TG(15:0/22:5(4Z,7Z,10Z,13Z,16Z)/22:5(7Z,10Z,13Z,16Z,19Z)) (SMP0073857); De Novo Triacylglycerol Biosynthesis TG(15:0/22:5(4Z,7Z,10Z,13Z,16Z)/22:6(4Z,7Z,10Z,13Z,16Z,19Z)) (SMP0073858); De Novo Triacylglycerol Biosynthesis TG(15:0/22:5(4Z,7Z,10Z,13Z,16Z)/24:0) (SMP0073859); De Novo Triacylglycerol Biosynthesis TG(15:0/22:5(4Z,7Z,10Z,13Z,16Z)/24:1(15Z)) (SMP0073860); De Novo Triacylglycerol Biosynthesis TG(15:0/22:5(7Z,10Z,13Z,16Z,19Z)/22:5(7Z,10Z,13Z,16Z,19Z)) (SMP0073861); De Novo Triacylglycerol Biosynthesis TG(15:0/22:5(7Z,10Z,13Z,16Z,19Z)/22:6(4Z,7Z,10Z,13Z,16Z,19Z)) (SMP0073862); De Novo Triacylglycerol Biosynthesis TG(15:0/22:5(7Z,10Z,13Z,16Z,19Z)/24:0) (SMP0073863); De Novo Triacylglycerol Biosynthesis TG(15:0/22:5(7Z,10Z,13Z,16Z,19Z)/24:1(15Z)) (SMP0073864); De Novo Triacylglycerol Biosynthesis TG(15:0/22:6(4Z,7Z,10Z,13Z,16Z,19Z)/22:6(4Z,7Z,10Z,13Z,16Z,19Z)) (SMP0073865); De Novo Triacylglycerol Biosynthesis TG(15:0/22:6(4Z,7Z,10Z,13Z,16Z,19Z)/24:0) (SMP0073866); De Novo Triacylglycerol Biosynthesis TG(15:0/22:6(4Z,7Z,10Z,13Z,16Z,19Z)/24:1(15Z)) (SMP0073867); De Novo Triacylglycerol Biosynthesis TG(15:0/24:0/24:0) (SMP0073868); De Novo Triacylglycerol Biosynthesis TG(15:0/24:0/24:1(15Z)) (SMP0073869); De Novo Triacylglycerol Biosynthesis TG(15:0/24:1(15Z)/24:1(15Z)) (SMP0073870); De Novo Triacylglycerol Biosynthesis TG(16:0/16:0/16:0) (SMP0073871); De Novo Triacylglycerol Biosynthesis TG(16:0/16:0/16:1(9Z)) (SMP0073872); De Novo Triacylglycerol Biosynthesis TG(16:0/16:0/18:0) (SMP0073873); De Novo Triacylglycerol Biosynthesis TG(16:0/16:0/18:1(11Z)) (SMP0073874); De Novo Triacylglycerol Biosynthesis TG(16:0/16:0/18:1(9Z)) (SMP0073875); De Novo Triacylglycerol Biosynthesis TG(16:0/16:0/18:2(9Z,12Z)) (SMP0073876); De Novo Triacylglycerol Biosynthesis TG(16:0/16:0/18:3(6Z,9Z,12Z)) (SMP0073877); De Novo Triacylglycerol Biosynthesis TG(16:0/16:0/18:3(9Z,12Z,15Z)) (SMP0073878); De Novo Triacylglycerol Biosynthesis TG(16:0/16:0/18:4(6Z,9Z,12Z,15Z)) (SMP0073879); De Novo Triacylglycerol Biosynthesis TG(16:0/16:0/20:0) (SMP0073880); De Novo Triacylglycerol Biosynthesis TG(16:0/16:0/20:1(11Z)) (SMP0073881); De Novo Triacylglycerol Biosynthesis TG(16:0/16:0/20:2(11Z,14Z)) (SMP0073882); De Novo Triacylglycerol Biosynthesis TG(16:0/16:0/20:3(5Z,8Z,11Z)) (SMP0073883); De Novo Triacylglycerol Biosynthesis TG(16:0/16:0/20:3(8Z,11Z,14Z)) (SMP0073884); De Novo Triacylglycerol Biosynthesis TG(16:0/16:0/20:4(5Z,8Z,11Z,14Z)) (SMP0073885); De Novo Triacylglycerol Biosynthesis TG(16:0/16:0/20:4(8Z,11Z,14Z,17Z)) (SMP0073886); De Novo Triacylglycerol Biosynthesis TG(16:0/16:0/20:5(5Z,8Z,11Z,14Z,17Z)) (SMP0073887); De Novo Triacylglycerol Biosynthesis TG(16:0/16:0/22:0) (SMP0073888); De Novo Triacylglycerol Biosynthesis TG(16:0/16:0/22:1(13Z)) (SMP0073889); De Novo Triacylglycerol Biosynthesis TG(16:0/16:0/22:2(13Z,16Z)) (SMP0073890); De Novo Triacylglycerol Biosynthesis TG(16:0/16:0/22:4(7Z,10Z,13Z,16Z)) (SMP0073891); De Novo Triacylglycerol Biosynthesis TG(16:0/16:0/22:5(4Z,7Z,10Z,13Z,16Z)) (SMP0073892); De Novo Triacylglycerol Biosynthesis TG(16:0/16:0/22:5(7Z,10Z,13Z,16Z,19Z)) (SMP0073893); De Novo Triacylglycerol Biosynthesis TG(16:0/16:0/22:6(4Z,7Z,10Z,13Z,16Z,19Z)) (SMP0073894); De Novo Triacylglycerol Biosynthesis TG(16:0/16:0/24:0) (SMP0073895); De Novo Triacylglycerol Biosynthesis TG(16:0/16:0/24:1(15Z)) (SMP0073896); De Novo Triacylglycerol Biosynthesis TG(16:0/16:1(9Z)/16:1(9Z)) (SMP0073897); De Novo Triacylglycerol Biosynthesis TG(16:0/16:1(9Z)/18:0) (SMP0073898); De Novo Triacylglycerol Biosynthesis TG(16:0/16:1(9Z)/18:1(11Z)) (SMP0073899); De Novo Triacylglycerol Biosynthesis TG(16:0/16:1(9Z)/18:1(9Z)) (SMP0073900); De Novo Triacylglycerol Biosynthesis TG(16:0/16:1(9Z)/18:2(9Z,12Z)) (SMP0073901); De Novo Triacylglycerol Biosynthesis TG(16:0/16:1(9Z)/18:3(6Z,9Z,12Z)) (SMP0073902); De Novo Triacylglycerol Biosynthesis TG(16:0/16:1(9Z)/18:3(9Z,12Z,15Z)) (SMP0073903); De Novo Triacylglycerol Biosynthesis TG(16:0/16:1(9Z)/18:4(6Z,9Z,12Z,15Z)) (SMP0073904); De Novo Triacylglycerol Biosynthesis TG(16:0/16:1(9Z)/20:0) (SMP0073905); De Novo Triacylglycerol Biosynthesis TG(16:0/16:1(9Z)/20:1(11Z)) (SMP0073906); De Novo Triacylglycerol Biosynthesis TG(16:0/16:1(9Z)/20:2(11Z,14Z)) (SMP0073907); De Novo Triacylglycerol Biosynthesis TG(16:0/16:1(9Z)/20:3(5Z,8Z,11Z)) (SMP0073908); De Novo Triacylglycerol Biosynthesis TG(16:0/16:1(9Z)/20:3(8Z,11Z,14Z)) (SMP0073909); De Novo Triacylglycerol Biosynthesis TG(16:0/16:1(9Z)/20:4(5Z,8Z,11Z,14Z)) (SMP0073910); De Novo Triacylglycerol Biosynthesis TG(16:0/16:1(9Z)/20:4(8Z,11Z,14Z,17Z)) (SMP0073911); De Novo Triacylglycerol Biosynthesis TG(16:0/16:1(9Z)/20:5(5Z,8Z,11Z,14Z,17Z)) (SMP0073912); De Novo Triacylglycerol Biosynthesis TG(16:0/16:1(9Z)/22:0) (SMP0073913); De Novo Triacylglycerol Biosynthesis TG(16:0/16:1(9Z)/22:1(13Z)) (SMP0073914); De Novo Triacylglycerol Biosynthesis TG(16:0/16:1(9Z)/22:2(13Z,16Z)) (SMP0073915); De Novo Triacylglycerol Biosynthesis TG(16:0/16:1(9Z)/22:4(7Z,10Z,13Z,16Z)) (SMP0073916); De Novo Triacylglycerol Biosynthesis TG(16:0/16:1(9Z)/22:5(4Z,7Z,10Z,13Z,16Z)) (SMP0073917); De Novo Triacylglycerol Biosynthesis TG(16:0/16:1(9Z)/22:5(7Z,10Z,13Z,16Z,19Z)) (SMP0073918); De Novo Triacylglycerol Biosynthesis TG(16:0/16:1(9Z)/22:6(4Z,7Z,10Z,13Z,16Z,19Z)) (SMP0073919); De Novo Triacylglycerol Biosynthesis TG(16:0/16:1(9Z)/24:0) (SMP0073920); De Novo Triacylglycerol Biosynthesis TG(16:0/16:1(9Z)/24:1(15Z)) (SMP0073921); De Novo Triacylglycerol Biosynthesis TG(16:0/18:0/18:0) (SMP0073922); De Novo Triacylglycerol Biosynthesis TG(16:0/18:0/18:1(11Z)) (SMP0073923); De Novo Triacylglycerol Biosynthesis TG(16:0/18:0/18:1(9Z)) (SMP0073924); De Novo Triacylglycerol Biosynthesis TG(16:0/18:0/18:2(9Z,12Z)) (SMP0073925); De Novo Triacylglycerol Biosynthesis TG(16:0/18:0/18:3(6Z,9Z,12Z)) (SMP0073926); De Novo Triacylglycerol Biosynthesis TG(16:0/18:0/18:3(9Z,12Z,15Z)) (SMP0073927); De Novo Triacylglycerol Biosynthesis TG(16:0/18:0/18:4(6Z,9Z,12Z,15Z)) (SMP0073928); De Novo Triacylglycerol Biosynthesis TG(16:0/18:0/20:0) (SMP0073929); De Novo Triacylglycerol Biosynthesis TG(16:0/18:0/20:1(11Z)) (SMP0073930); De Novo Triacylglycerol Biosynthesis TG(16:0/18:0/20:2(11Z,14Z)) (SMP0073931); De Novo Triacylglycerol Biosynthesis TG(16:0/18:0/20:3(5Z,8Z,11Z)) (SMP0073932); De Novo Triacylglycerol Biosynthesis TG(16:0/18:0/20:3(8Z,11Z,14Z)) (SMP0073933); De Novo Triacylglycerol Biosynthesis TG(16:0/18:0/20:4(5Z,8Z,11Z,14Z)) (SMP0073934); De Novo Triacylglycerol Biosynthesis TG(16:0/18:0/20:4(8Z,11Z,14Z,17Z)) (SMP0073935); De Novo Triacylglycerol Biosynthesis TG(16:0/18:0/20:5(5Z,8Z,11Z,14Z,17Z)) (SMP0073936); De Novo Triacylglycerol Biosynthesis TG(16:0/18:0/22:0) (SMP0073937); De Novo Triacylglycerol Biosynthesis TG(16:0/18:0/22:1(13Z)) (SMP0073938); De Novo Triacylglycerol Biosynthesis TG(16:0/18:0/22:2(13Z,16Z)) (SMP0073939); De Novo Triacylglycerol Biosynthesis TG(16:0/18:0/22:4(7Z,10Z,13Z,16Z)) (SMP0073940); De Novo Triacylglycerol Biosynthesis TG(16:0/18:0/22:5(4Z,7Z,10Z,13Z,16Z)) (SMP0073941); De Novo Triacylglycerol Biosynthesis TG(16:0/18:0/22:5(7Z,10Z,13Z,16Z,19Z)) (SMP0073942); De Novo Triacylglycerol Biosynthesis TG(16:0/18:0/22:6(4Z,7Z,10Z,13Z,16Z,19Z)) (SMP0073943); De Novo Triacylglycerol Biosynthesis TG(16:0/18:0/24:0) (SMP0073944); De Novo Triacylglycerol Biosynthesis TG(16:0/18:0/24:1(15Z)) (SMP0073945); De Novo Triacylglycerol Biosynthesis TG(16:0/18:1(11Z)/18:1(11Z)) (SMP0073946); De Novo Triacylglycerol Biosynthesis TG(16:0/18:1(11Z)/18:1(9Z)) (SMP0073947); De Novo Triacylglycerol Biosynthesis TG(16:0/18:1(11Z)/18:2(9Z,12Z)) (SMP0073948); De Novo Triacylglycerol Biosynthesis TG(16:0/18:1(11Z)/18:3(6Z,9Z,12Z)) (SMP0073949); De Novo Triacylglycerol Biosynthesis TG(16:0/18:1(11Z)/18:3(9Z,12Z,15Z)) (SMP0073950); De Novo Triacylglycerol Biosynthesis TG(16:0/18:1(11Z)/18:4(6Z,9Z,12Z,15Z)) (SMP0073951); De Novo Triacylglycerol Biosynthesis TG(16:0/18:1(11Z)/20:0) (SMP0073952); De Novo Triacylglycerol Biosynthesis TG(16:0/18:1(11Z)/20:1(11Z)) (SMP0073953); De Novo Triacylglycerol Biosynthesis TG(16:0/18:1(11Z)/20:2(11Z,14Z)) (SMP0073954); De Novo Triacylglycerol Biosynthesis TG(16:0/18:1(11Z)/20:3(5Z,8Z,11Z)) (SMP0073955); De Novo Triacylglycerol Biosynthesis TG(16:0/18:1(11Z)/20:3(8Z,11Z,14Z)) (SMP0073956); De Novo Triacylglycerol Biosynthesis TG(16:0/18:1(11Z)/20:4(5Z,8Z,11Z,14Z)) (SMP0073957); De Novo Triacylglycerol Biosynthesis TG(16:0/18:1(11Z)/20:4(8Z,11Z,14Z,17Z)) (SMP0073958); De Novo Triacylglycerol Biosynthesis TG(16:0/18:1(11Z)/20:5(5Z,8Z,11Z,14Z,17Z)) (SMP0073959); De Novo Triacylglycerol Biosynthesis TG(16:0/18:1(11Z)/22:0) (SMP0073960); De Novo Triacylglycerol Biosynthesis TG(16:0/18:1(11Z)/22:1(13Z)) (SMP0073961); De Novo Triacylglycerol Biosynthesis TG(16:0/18:1(11Z)/22:2(13Z,16Z)) (SMP0073962); De Novo Triacylglycerol Biosynthesis TG(16:0/18:1(11Z)/22:4(7Z,10Z,13Z,16Z)) (SMP0073963); De Novo Triacylglycerol Biosynthesis TG(16:0/18:1(11Z)/22:5(4Z,7Z,10Z,13Z,16Z)) (SMP0073964); De Novo Triacylglycerol Biosynthesis TG(16:0/18:1(11Z)/22:5(7Z,10Z,13Z,16Z,19Z)) (SMP0073965); De Novo Triacylglycerol Biosynthesis TG(16:0/18:1(11Z)/22:6(4Z,7Z,10Z,13Z,16Z,19Z)) (SMP0073966); De Novo Triacylglycerol Biosynthesis TG(16:0/18:1(11Z)/24:0) (SMP0073967); De Novo Triacylglycerol Biosynthesis TG(16:0/18:1(11Z)/24:1(15Z)) (SMP0073968); De Novo Triacylglycerol Biosynthesis TG(16:0/18:1(9Z)/18:1(9Z)) (SMP0073969); De Novo Triacylglycerol Biosynthesis TG(16:0/18:1(9Z)/18:2(9Z,12Z)) (SMP0073970); De Novo Triacylglycerol Biosynthesis TG(16:0/18:1(9Z)/18:3(6Z,9Z,12Z)) (SMP0073971); De Novo Triacylglycerol Biosynthesis TG(16:0/18:1(9Z)/18:3(9Z,12Z,15Z)) (SMP0073972); De Novo Triacylglycerol Biosynthesis TG(16:0/18:1(9Z)/18:4(6Z,9Z,12Z,15Z)) (SMP0073973); De Novo Triacylglycerol Biosynthesis TG(16:0/18:1(9Z)/20:0) (SMP0073974); De Novo Triacylglycerol Biosynthesis TG(16:0/18:1(9Z)/20:1(11Z)) (SMP0073975); De Novo Triacylglycerol Biosynthesis TG(16:0/18:1(9Z)/20:2(11Z,14Z)) (SMP0073976); De Novo Triacylglycerol Biosynthesis TG(16:0/18:1(9Z)/20:3(5Z,8Z,11Z)) (SMP0073977); De Novo Triacylglycerol Biosynthesis TG(16:0/18:1(9Z)/20:3(8Z,11Z,14Z)) (SMP0073978); De Novo Triacylglycerol Biosynthesis TG(16:0/18:1(9Z)/20:4(5Z,8Z,11Z,14Z)) (SMP0073979); De Novo Triacylglycerol Biosynthesis TG(16:0/18:1(9Z)/20:4(8Z,11Z,14Z,17Z)) (SMP0073980); De Novo Triacylglycerol Biosynthesis TG(16:0/18:1(9Z)/20:5(5Z,8Z,11Z,14Z,17Z)) (SMP0073981); De Novo Triacylglycerol Biosynthesis TG(16:0/18:1(9Z)/22:0) (SMP0073982); De Novo Triacylglycerol Biosynthesis TG(16:0/18:1(9Z)/22:1(13Z)) (SMP0073983); De Novo Triacylglycerol Biosynthesis TG(16:0/18:1(9Z)/22:2(13Z,16Z)) (SMP0073984); De Novo Triacylglycerol Biosynthesis TG(16:0/18:1(9Z)/22:4(7Z,10Z,13Z,16Z)) (SMP0073985); De Novo Triacylglycerol Biosynthesis TG(16:0/18:1(9Z)/22:5(4Z,7Z,10Z,13Z,16Z)) (SMP0073986)